L 706000
Canis lupus familiaris, Comparative Toxicogenomics Database, MeSH C087257

Interactions in context:
- L 706000 binds to and results in decreased activity of KCNH2 protein (PMID 12388285)
